Cell wall polysaccharide biosynthesis in Mycobacterium leprae (strain TN)

Class: Cell wall biogenesis

Member: Arabinogalactan biosynthesis recruiting protein ML0110, gene ML0110, UniProt Q9CDA3
  Location: Cell inner membrane; Multi-pass membrane protein
  Function: Required for arabinosylation of arabinogalactan (AG), an essential component of the mycobacterial cell wall. Probably acts as an anchor protein recruiting AftA, the first arabinosyl transferase involved in AG biosynthesis.
  Evidence for the pathway: by similarity
Member: Galactan 5-O-arabinofuranosyltransferase, gene aftA (ML0107), UniProt Q9CDA6, EC 2.4.2.46
  Adds an alpha-D-arabinofuranosyl group from trans,octacis-decaprenylphospho-beta-D-arabinofuranose at the 5-O-position of the eighth, tenth and twelfth galactofuranose unit of the galactofuranan chain of [beta-D-galactofuranosyl-(1->5)-beta-D-galactofuranosyl-(1->6)]14-beta-D-galactofuranosyl-(1->5)-beta-D-galactofuranosyl-(1->4)-alpha-L-rhamnopyranosyl-(1->3)-N-acetyl-alpha-D-glucosaminyl-diphospho-trans,octacis-decaprenol.
  Location: Cell membrane; Multi-pass membrane protein
  Evidence for the pathway: by similarity
Member: Decaprenyl-phosphate N-acetylglucosaminephosphotransferase, gene wecA (ML1137), UniProt P45830, EC 2.7.8.35
  trans,octa-cis-decaprenyl phosphate + UDP-N-acetyl-alpha-D-glucosamine = N-acetyl-alpha-D-glucosaminyl-1-diphospho-trans,octa-cis-decaprenol + UMP [RHEA:34071]
  Cofactors: Mg(2+), Mn(2+)
  Location: Cell membrane; Multi-pass membrane protein
